POLR2B
Organism: Homo sapiens

Complexes listed under this subunit:
- FCP1-associated protein complex: PRMT5, POLR2B, GTF2F1, ERH, STK38, WDR77, CTDP1 [CORUM, Compleat; PMID 15670829, 12560496]